Subunit: HGFAC
Organism: Homo sapiens

Complexes listed under this subunit:
- SPINT1, HGFAC [PDB; PDB:1yc0]
- HGFAC x2 [PDB; PDB:2wub, PDB:2r0l, PDB:2wuc, PDB:3k2u, PDB:1ybw]